Organisms with evidence: Rhodococcus jostii RHA1
Source: MetaCyc
The source copy stores no step order; order and directions below are inferred from shared metabolites.

Steps:
1. H+ + phthalate + oxygen + NADH => phthalate 3,4-cis-dihydrodiol + NAD+ (EC 1.14.12.-)
   enzyme: phthalate 3,4-dioxygenase [Rhodococcus jostii], encoded by padAc1 (Q68YB3), padAa2, padAb2, padAd2, padAc2, padAa1, padAb1, padAd1
   enzyme: phthalate 3,4-dioxygenase, gene not recorded (protein phthalate 3,4-dioxygenase ferredoxin subunit + phthalate 3,4-dioxygenase ferredoxin reductase subunit + phthalate 3,4-dioxygenase beta subunit + phthalate 3,4-dioxygenase alpha subunit)
2. phthalate 3,4-cis-dihydrodiol + NAD+ => 3,4-dihydroxyphthalate + NADH + H+ (EC 1.3.1.-)
   enzyme: phthalate 3,4-dihydrodiol dehydrogenase, gene not recorded
   enzyme: phthalate 3,4-dihydrodiol dehydrogenase [Rhodococcus jostii], encoded by padB2, padB1
3. 3,4-dihydroxyphthalate + H+ => protocatechuate + CO2 (EC 4.1.1.69)
   enzyme: 3,4-dihydroxyphthalate decarboxylase, gene not recorded
   enzyme: 3,4-dihydroxyphthalate decarboxylase [Rhodococcus jostii], encoded by padC2, padC1

Genes (12): padAc1, padAa2, padAb2, padAd2, padAc2, padAa1, padAb1, padAd1, padB2, padB1, padC2, padC1

This is the pathway phthalate degradation (aerobic)

Identifier: PWY5F9-3233
Pathway class: Aromatic Compound Degradation
Expected taxonomic range: Bacteria
Key reactions: phthalate 3,4-dioxygenase
